nafadotride
Rattus norvegicus, Comparative Toxicogenomics Database, MeSH C097285

Nafadotride results in increased expression of mRNA:
- Fos (PMID 10432116)
